Pcdhga12 (MGI:MGI:1935229)
Organism: Mus musculus
Type: Gene Ontology causal activity model

Annotated activities:
- Pcdhga12 acts causally upstream of or within calcium-dependent cell-cell adhesion [sequence similarity: PMID 10403819]
- Pcdhga12 has protein binding; input Pcdha4 [physical interaction: PMID 15347688]
- Pcdhga12 has protein binding; input Pcdha7 [physical interaction: PMID 15347688]
Other statements:
- Pcdhga12 (located in cell-cell junction) [direct assay: PMID 15347688]
- Pcdhga12 (located in membrane) [direct assay: PMID 15347688]
- Pcdhga12 (located in plasma membrane) [sequence similarity: PMID 10403819]